Pathway: heme O biosynthesis
Organism: Nitratidesulfovibrio vulgaris (strain ATCC 29579 / DSM 644 / CCUG 34227 / NCIMB 8303 / VKM B-1760 / Hildenborough) (Desulfovibrio vulgaris)

Class: Porphyrin-containing compound metabolism

Sub-pathway: heme O from protoheme
Step 1 of 1: Protoheme IX farnesyltransferase, gene ctaB (DVU_1811), UniProt Q72B27, EC 2.5.1.141
  heme b + (2E,6E)-farnesyl diphosphate + H2O = Fe(II)-heme o + diphosphate [RHEA:28070]
  Location: Cell inner membrane; Multi-pass membrane protein
  Evidence for the pathway: by sequence model
